Candidate Homo sapiens genes, from OCR of the figure and alias matching: RHO, BIK, PARP1, ATF6, TRAF2, EIF2A, MTOR, ATF4, NRL, CRX

Caption: The unfolded protein response (UPR) is activated in the autosomal dominant retinitis pigmentosa (adRP) retina and proposed to be a target for modulating the rate of retinal degeneration. A: Activation of the UPR occurs in the adRP retina [,,]. The endoplasmic reticulum (ER) stress mediators pancreatic ER kinase (PKR)-like ER kinase (PERK), inositol-requiring protein 1 (IRE1), and activating transcription factor 6 (ATF6) are activated during ER stress. During normal cellular homeostasis, the immunoglobulin heavy chain-binding protein (GRP78/BiP) is tightly bound to all three mediators. In the presence of unfolded proteins, BiP dissociates from the three mediators to assist in appropriate protein folding leading to activation of the PERK, ATF6 and IRE1 UPR arms. In addition to endoRNase activity, phosphorylated (p) IRE1 can activate the c-Jun N-terminal kinase (JNK) that is known to induce apoptosis through tumor-necrosis factor (TNF)-receptor-associated factor 2 (TRAF2) and ASK1 (apoptotic signaling kinase 1) [,]. In mammals, recruitment of TRAF2 by pIRE1 allows it to signal to c-Jun N-terminal kinase. The IRE1–TRAF2 complex has also been linked to caspase-12 activation and cell death. Caspase-12 is activated [] in addition to the calpains and Ca2+-induced activation by caspase-7 that translocates to the ER during ER stress []. Activation of the UPR in the adRP retina is accompanied by upregulation of the TNFα and poly (ADP-ribose) polymerase 1 (PARP1) proteins [,]. B: CASP7-ablation in the T17M RHO retina leads to a decreased rate of retinal degeneration in T17M RHO mice. We found that ablation of CASP-7 in adRP retinas leads to a therapeutic effect detected by electroretinogram (ERG), optical coherence tomography (OCT), and histology []. The CASP-7 ablation also modulates UPR signaling. Reduction in BiP, ATF6, ATF4, Bim, Bik, Edem2, and eIF2α was detected, suggesting that UPR signaling is modulated in these mice. The second pathway modified by ablation of CASP-7 is the mammalian target of rapamycin/protein kinase B (mTOR/AKT) signaling resulting in downregulation of mTOR and increase of pAKT in T17M RHO CASP-7 mice. Finally, ablation of CASP-7 led to the diminishing of TRAF2-JNK-induced apoptosis. This reduction may have occurred through the inhibition of PARP1, which is known to be cleaved by CASP-7. The PARP1 inhibition in turn perhaps led to the downregulation of TNFα resulting in a decrease in TRAF2-pJNK signaling through PARP1-TNFα-tumor necrosis factor receptor type 1-associated death domain-receptor-interacting serine/threonine protein kinase 1-(TADD-RIPK1)-ASK1-pc-JUN. C: Ablation of proapoptotic CHOP accelerated retinal degeneration in adRP mice through reprogramming the UPR. Detrimental effects from the ablation of proapoptotic CHOP were detected with ERG, OCT, and histology []. We found that ablation of CHOP leads to a greater than eightfold increase in peIF2α and 30% reduction in spliced Xbp1. These changes were accompanied by accumulation of the RHO protein in the cytoplasm of the photoreceptors []. Therefore, we concluded that ablation of CHOP in adRP photoreceptors may be linked to global inhibition of protein translation. An observed increase in the histone deacetylase 1 (HDAC1) levels supported this hypothesis. D: Overexpression of GRP78/BiP in the adRP retina slowed the rate of retinal degeneration. Adeno-associated viral (AAV) delivery of GRPP78/BiP to adRP photoreceptors led to an increase in ERG amplitudes during 3 months []. Overexpression of BiP reprograms the UPR by reducing peIF2α (the PERK pathway) and pATF6-50 (the ATF6 pathway) leading to a decrease in proapoptotic CHOP. In addition, BiP binds to caspase-12, thus further preventing from induction of apoptosis. Finally, BiP forms a complex with Bcl-interacting killer (BIK) preventing the translocation of Bcl-2-associated X protein (BAX) and Bcl-2 homologous antagonist killer (BAK) to the mitochondria. We thus concluded that preservation of photoreceptor function resulting from elevated levels of BiP is due to suppression of apoptosis rather than to promotion of rhodopsin folding.
Paper: Review: Retinal degeneration: Focus on the unfolded protein response. Marina Gorbatyuk, et al. Mol Vis. 2013;19:1985-xxx. PMC3782367, Figure 1
Pathway figure: Unfolded protein response (UPR) is activated in the autosomal dominant retinitis pigmentosa (adRP) retina and proposed to be a target for modulating the rate of retinal degeneration
